Curated chemical-gene interactions, Comparative Toxicogenomics Database
Organism: Rattus norvegicus

Interactions in context:
- [Taurocholic Acid co-treated with the compound co-treated with Lecithins] results in increased expression of APOA4 protein (PMID 6631239)
- [Taurocholic Acid co-treated with the compound co-treated with Lecithins] results in decreased expression of APOE protein (PMID 6631239)
- the compound inhibits the reaction [[Dietary Fats co-treated with Cholesterol, Dietary] results in increased expression of APP protein] (PMID 28734741)
- the compound inhibits the reaction [[Dietary Fats co-treated with Cholesterol, Dietary] results in increased expression of APP protein alternative form] (PMID 28734741)
- the compound inhibits the reaction [[Dietary Fats co-treated with Cholesterol, Dietary] results in decreased expression of CAT mRNA] (PMID 28734741)
- the compound inhibits the reaction [[Dietary Fats co-treated with Cholesterol, Dietary] results in decreased expression of GPX1 mRNA] (PMID 28734741)
- the compound inhibits the reaction [[Dietary Fats co-treated with Cholesterol, Dietary] results in decreased expression of SOD1 mRNA] (PMID 28734741)
- the compound inhibits the reaction [[Dietary Fats co-treated with Cholesterol, Dietary] results in decreased expression of SOD2 mRNA] (PMID 28734741)

Effects on cell and tissue processes:
- the compound inhibits the reaction [[Dietary Fats co-treated with Cholesterol, Dietary] results in increased cholesterol biosynthetic process], in Serum (PMID 28734741)
- the compound inhibits the reaction [[Dietary Fats co-treated with Cholesterol, Dietary] results in increased lipid catabolic process], in Cerebral Cortex (PMID 28734741)
- [Taurocholic Acid co-treated with the compound co-treated with Lecithins] results in increased very-low-density lipoprotein particle assembly, in Lymph (PMID 6631239)

Compound: Triolein (MeSH D014304)
